Heme oxygenase-1 deficiency
KEGG disease H02929
Category: Inherited metabolic disorder

Heme oxygenase-1 deficiency (HMOX1D) is a rare autosomal recessive disorder characterized by intravascular haemolysis with peculiarly low bilirubin levels, nephritis, and features of systemic inflammation. It has been reported that mutations in HMOX1 cause this disease. HMOX1 encodes heme oxygenase-1, a rate-limiting enzyme catalysing the oxidation of heme to biliverdin, which is further converted to bilirubin. HMOX1 is rapidly induced in the liver, spleen, and endothelium following oxidative stress.

[Genes]
HMOX1 (heme oxygenase 1)

[Classification]
Human diseases in ICD-11 classification > 05 Endocrine, nutritional or metabolic diseases > Metabolic disorders > Inborn errors of metabolism > 5C58  Inborn errors of porphyrin or heme metabolism

[Cross-references]
ICD-11: 5C58.Y
MeSH: C564200
OMIM: 614034

[References]
Greil J et al. Mutating heme oxygenase-1 into a peroxidase causes a defect in bilirubin synthesis associated with microcytic anemia and severe hyperinflammation. Haematologica 101:e436-e439 (2016) doi:10.3324/haematol.2016.147090
Gupta A et al. Haem oxygenase-1 deficiency: a mimicker of childhood vasculitis. Scand J Rheumatol 45:165-6 (2016) doi:10.3109/03009742.2015.1092583
Radhakrishnan N et al. An interesting tetrad of asplenia, inflammation, hemolysis, and nephritis. Pediatr Hematol Oncol 28:723-6 (2011) doi:10.3109/08880018.2011.613979
